Curated chemical-gene interactions, Comparative Toxicogenomics Database
Organism: Homo sapiens

The compound results in decreased activity of protein:
- F10 (PMID 33197555)

Interactions in context:
- Antivenins affects the reaction [the compound results in decreased activity of F10 protein] (PMID 33197555)
- varespladib inhibits the reaction [the compound results in decreased activity of F10 protein] (PMID 33197555)

Effects on cell and tissue processes:
- the compound results in decreased blood coagulation, fibrin clot formation, in Plasma (PMID 33197555)

Compound: micrurus venom (MeSH C053972)
